Organism: Homo sapiens

Regulation collected from pathway and interaction resources:
- MYC (Myc proto-oncogene protein) activates [this gene product] [SPIKE; PMID 17093053]
- Signalling regulators without a cited paper, each activates [this gene product]: PAK1 [Wang]

Intercellular roles and location: cell surface, cell surface enzyme, intracellular, transmembrane

Target: ZDHHC11
Identifier: Q9H8X9
Protein name: Palmitoyltransferase ZDHHC11